Organism: Homo sapiens

Regulation collected from pathway and interaction resources:
1. FYN (Tyrosine-protein kinase Fyn) activates [this gene product] [HPRD, HPRD-phos, NetPath, PhosphoPoint, PhosphoSite, REACH, SIGNOR, SPIKE, Wang, dbPTM, iPTMnet, phosphoELM; PMID 11353545, 18027204, 12081135]
2. ERBB2 (Receptor tyrosine-protein kinase erbB-2) acts on [this gene product] [DOMINO, HINT, PhosphoPoint, SPIKE; PMID 16273093, 22973453]
3. ERBB3 (Receptor tyrosine-protein kinase erbB-3) acts on [this gene product] [DOMINO, HINT, PhosphoPoint, SPIKE; PMID 16273093, 22973453]
4. SRC (Proto-oncogene tyrosine-protein kinase Src) activates [this gene product] [HPRD, HPRD-phos, PhosphoPoint, PhosphoSite, SIGNOR, iPTMnet, phosphoELM; PMID 11353545]
5. [this gene product] ([this gene product]) activates [this gene product] [HPRD, HPRD-phos, Kinexus, PhosphoSite, SIGNOR, dbPTM, iPTMnet, phosphoELM; PMID 12081135]
6. Signalling regulators without a cited paper, each activates [this gene product]: PIK3CA, PIK3CB, PIK3CD, PIK3CG, PIK3R2, PIK3R3, PIK3R5 [Wang]; PIK3R1 [HuRI, Wang]
7. AR (Androgen receptor) regulates transcription of [this gene product] [HTRIdb; PMID 20610535]
8. FOXP3 (Forkhead box protein P3) regulates transcription of [this gene product] [HTRIdb; PMID 20554955]
9. Phosphorylation at Tyr91 by [this gene product] [HPRD, KEA, PhosphoSite, RLIMS-P, SIGNOR, phosphoELM; PMID 12081135]
10. Phosphorylation at Tyr420 by FYN [HPRD, KEA, PhosphoSite, REACH, SIGNOR, dbPTM, phosphoELM; PMID 11353545, 18027204, 12081135]; [this gene product] [HPRD, KEA, PhosphoSite, phosphoELM; PMID 12081135]; SRC [HPRD, KEA, PhosphoSite, SIGNOR, phosphoELM; PMID 11353545]

Intercellular roles and location: intracellular, plasma membrane, receptor
NetPath pathways: T Cell Receptor (TCR)

Target: TXK
Identifier: P42681
Protein name: Tyrosine-protein kinase TXK